EC 4.1.1.7: benzoylformate decarboxylase (BRENDA) (part 2 of 5)
Reaction: phenylglyoxylate = benzaldehyde + CO2

Substrates and products (continued):
- m-bromo-benzoylformate -> m-bromo-benzaldehyde + CO2 (wild-type enzyme: 68% conversion with 96% enantiomeric excess of the (S)-2-hydroxy ketone, mutant enzyme L476Q: 97% conversion with more than 98% enantiomeric excess of the (S)-2-hydroxy ketone, mutant enzyme M365L-L461S: 100% conversion with 98.5% enantiomeric excess of the (S)-2-hydroxy ketone); Pseudomonas putida [Lingen 2003]
- m-chloro-benzoylformate -> m-chloro-benzaldehyde + CO2 (wild-type enzyme: 94% conversion with 94% enantiomeric excess of the (S)-2-hydroxy ketone, mutant enzyme L476Q: 100% conversion with more than 97% enantiomeric excess of the (S)-2-hydroxy ketone, mutant enzyme M365L-L461S: 100% conversion with 98% enantiomeric excess of the (S)-2-hydroxy ketone); Pseudomonas putida [Lingen 2003]
- m-fluoro-benzoylformate -> m-fluoro-benzaldehyde + CO2 (wild-type enzyme: 100% conversion with 87% enantiomeric excess of the (S)-2-hydroxy ketone, mutant enzyme L476Q: 100% conversion with more than 99% enantiomeric excess of the (S)-2-hydroxy ketone, mutant enzyme M365L-L461S: 94% conversion with more than 99% enantiomeric excess of the (S)-2-hydroxy ketone); Pseudomonas putida [Lingen 2003]
- m-methoxy-benzoylformate -> m-methoxy-benzaldehyde + CO2 (wild-type enzyme: 94% conversion with 96% enantiomeric excess of the (S)-2-hydroxy ketone, mutant enzyme L476Q: 100% conversion with more than 99% enantiomeric excess of the (S)-2-hydroxy ketone, mutant enzyme M365L-L461S: 100% conversion with 99% enantiomeric excess of the (S)-2-hydroxy ketone); Pseudomonas putida [Lingen 2003]
- m-methyl-benzoylformate -> m-methyl-benzaldehyde + CO2 (wild-type enzyme: 99% conversion with 97% enantiomeric excess of the (S)-2-hydroxy ketone, mutant enzyme L476Q: 100% conversion with more than 99% enantiomeric excess of the (S)-2-hydroxy ketone, mutant enzyme M365L-L461S: 100% conversion with 99% enantiomeric excess of the (S)-2-hydroxy ketone); Pseudomonas putida [Lingen 2003]
- methyl benzoylphosphonate -> ?; Pseudomonas putida [Brandt 2009]
- n-butanal -> (R)-5-hydroxyoctan-4-one; Pseudomonas putida [Dominguez de Maria 2007]
- n-pentanal -> (R)-6-hydroxydecan-5-one; Pseudomonas putida [Dominguez de Maria 2007]
- Naphthalene-2-carbaldehyde + acetaldehyde -> 2-Hydroxy-1-naphthalen-2-yl-propan-1-one; Pseudomonas putida [Dünnwald 2000]
- nicotinaldehyde + acetaldehyde -> (S)-2-Hydroxy-1-pyridin-3-yl-propan-1-one; Pseudomonas putida [Iding 2000]
- o-bromo-benzoylformate -> o-bromo-benzaldehyde + CO2 (wild-type enzyme: no activity, mutant enzyme L476Q: 98% conversion with more than 99% enantiomeric excess of the (S)-2-hydroxy ketone, mutant enzyme M365L-L461S: 90% conversion with 99% enantiomeric excess of the (S)-2-hydroxy ketone); Pseudomonas putida [Lingen 2003]
- o-chloro-benzoylformate -> o-chloro-benzaldehyde + CO2 (wild-type enzyme: no activity, mutant enzyme L476Q: 100% conversion with more than 99% enantiomeric excess of the (S)-2-hydroxy ketone, mutant enzyme M365L-L461S: 85% conversion with more than 99% enantiomeric excess of the (S)-2-hydroxy ketone); Pseudomonas putida [Lingen 2003]
- o-fluoro-benzoylformate -> o-fluoro-benzaldehyde + CO2 (wild-type enzyme: 91% conversion with 89% enantiomeric excess of the (S)-2-hydroxy ketone, mutant enzyme L476Q: 100% conversion with more than 99% enantiomeric excess of the (S)-2-hydroxy ketone, mutant enzyme M365L-L461S: 83% conversion with 98% enantiomeric excess of the (S)-2-hydroxy ketone); Pseudomonas putida [Lingen 2003]
- o-methoxy-benzoylformate -> o-methoxy-benzaldehyde + CO2 (wild-type enzyme: no conversion, mutant enzyme L476Q: 97% conversion with more than 99% enantiomeric excess of the (S)-2-hydroxy ketone, mutant enzyme M365L-L461S: 46% conversion with 99% enantiomeric excess of the (S)-2-hydroxy ketone); Pseudomonas putida [Lingen 2003]
- o-methyl-benzoylformate -> o-methyl-benzaldehyde + CO2 (wild-type enzyme: 4% conversion, mutant enzyme L476Q: 100% conversion with more than 99% enantiomeric excess of the (S)-2-hydroxy ketone, mutant enzyme M365L-L461S: 83% conversion with 98% enantiomeric excess of the (S)-2-hydroxy ketone); Pseudomonas putida [Lingen 2003]
- o-methylbenzaldehyde + acetaldehyde -> (2S)-2-hydroxy-1-(2-methylphenyl)propan-1-one (mutant enzyme L476Q and M365L/L461S selectively catalyzes the formation of enantiopure (S)-2-hydroxy-1-(2-methylphenyl)propan-1-one with excellent yield, a reaction which is only poorly catalyzed by the wild-type enzyme); Pseudomonas putida [Lingen 2003]
- p-bromo-benzoylformate -> p-bromo-benzaldehyde + CO2 (wild-type enzyme: 42% conversion with 83% enantiomeric excess of the (S)-2-hydroxy ketone, mutant enzyme L476Q: 100% conversion with 96.5% enantiomeric excess of the (S)-2-hydroxy ketone, mutant enzyme M365L-L461S: 100% conversion with 96% enantiomeric excess of the (S)-2-hydroxy ketone); Pseudomonas putida [Lingen 2003]
- p-chloro-benzoylformate -> p-chloro-benzaldehyde + CO2 (wild-type enzyme: 85% conversion with 82% enantiomeric excess of the (S)-2-hydroxy ketone, mutant enzyme L476Q: 100% conversion with more than 96.5% enantiomeric excess of the (S)-2-hydroxy ketone, mutant enzyme M365L-L461S: 100% conversion with 95.5% enantiomeric excess of the (S)-2-hydroxy ketone); Pseudomonas putida [Lingen 2003]
- p-fluoro-benzoylformate -> p-fluoro-benzaldehyde + CO2 (wild-type enzyme: 69% conversion with 87% enantiomeric excess of the (S)-2-hydroxy ketone, mutant enzyme L476Q: 100% conversion with 97% enantiomeric excess of the (S)-2-hydroxy ketone, mutant enzyme M365L-L461S: 87% conversion with 97% enantiomeric excess of the (S)-2-hydroxy ketone); Pseudomonas putida [Lingen 2003]
- p-methoxy-benzoylformate -> p-methoxy-benzaldehyde + CO2 (wild-type enzyme: 23% conversion with 92% enantiomeric excess of the (S)-2-hydroxy ketone, mutant enzyme L476Q: 100% conversion with more than 99% enantiomeric excess of the (S)-2-hydroxy ketone, mutant enzyme M365L-L461S: 67% conversion with 42% enantiomeric excess of the (S)-2-hydroxy ketone); Pseudomonas putida [Lingen 2003]
- p-methyl-benzoylformate -> p-methyl-benzaldehyde + CO2 (wild-type enzyme: 65% conversion with 88% enantiomeric excess of the (S)-2-hydroxy ketone, mutant enzyme L476Q: 100% conversion with more than 98% enantiomeric excess of the (S)-2-hydroxy ketone, mutant enzyme M365L-L461S: 98% conversion with 98% enantiomeric excess of the (S)-2-hydroxy ketone); Pseudomonas putida [Lingen 2003]
- p-nitro-benzoylformate -> ? (very poor substrate); Pseudomonas putida [Bruning 2009]
- p-nitrobenzoylformate -> p-nitrobenzaldehyde + CO2; Pseudomonas putida [Kluger 2006a]
- phenylglyoxylate -> benzaldehyde + CO2; Pseudomonas putida [Tural 2014]
- Phenylpyruvate -> Phenylacetaldehyde + CO2; Pseudomonas putida [Andrews 2016]
- propanal -> 4-hydroxyhexan-3-one; Pseudomonas putida [Dominguez de Maria 2007]
- propionaldehyde -> ?; Pseudomonas putida [Topal 2010]
- Pyridine-2-carbaldehyde + acetaldehyde -> 2-Hydroxy-1-pyridin-2-yl-propan-1-one; Pseudomonas putida [Dünnwald 2000]
- pyridine-2-carbaldehyde -> (R)-2-Hydroxy-1,2-di-pyridin-2-yl-ethanone (carboligation; product: 70% yield and 94% enantiomeric excess of the (R)-enantiomer); Pseudomonas putida [Demir 1999]
- Pyridine-3-carbaldehyde + acetaldehyde -> 2-Hydroxy-1-pyridin-3-yl-propan-1-one; Pseudomonas putida [Dünnwald 2000]
- pyruvate -> acetaldehyde + CO2 (activity of wild-type enzyme is very low, very low activity with mutant enzymes A460I, F464I, and A4670I, F464I); Pseudomonas putida [Siegert 2005]
- pyruvate -> acetaldehyde + CO2 (pyruvate is no substrate for the wild type enzyme); Pseudomonas putida [Yep 2009]
- Quinoline-4-carbaldehyde + acetaldehyde -> 2-Hydroxy-1-quinolin-4-yl-propan-1-one; Pseudomonas putida [Dünnwald 2000]
- thiophene-2-carbaldehyde + acetaldehyde -> (S)-2-hydroxy-1-thiophen-2-yl-propan-1-one; Pseudomonas putida [Iding 2000]
- thiophene-2-carbaldehyde + acetaldehyde -> 2-hydroxy-1-thiophen-2-yl-propan-1-one (83% enantiomeric excess of the (S)-2-hydroxypropanone derivative); Pseudomonas putida [Dünnwald 2000]
- thiophene-2-carbaldehyde -> (S)-2-Hydroxy-1,2-di-thiophen-2-yl-ethanone (carboligation; product: 65% yield and 95% enantiomeric excess of the (R)-enantiomer); Pseudomonas putida [Demir 1999]

Cofactors:
- the addition of thiamine thiazolone diphosphate has no effect on the activity of BFD in the presence of thiamine diphosphate; Pseudomonas putida [Kluger 2006a]
- thiamine diphosphate; Pseudomonas putida, Mycolicibacterium smegmatis [Henning 2006, Hilterhaus 2008, Gocke 2008, Brandt 2009, Bruning 2009, Yep 2009, Topal 2010, Peper 2011, Palmen 2010, Andrews 2014, Andrews 2015, Berheide 2015, Andrews 2016, Tural 2015]
- thiamine diphosphate (0.5 mM, required for activity); Pseudomonas putida [Yep 2008]
- thiamine diphosphate (Km: 0.001 mM); Pseudomonas putida [Hegeman 1970]
- thiamine diphosphate (dependent); Pseudomonas stutzeri, Pseudomonas putida [Saehuan 2007, Knoll 2006, Mikolajek 2007a, Dominguez de Maria 2007, Bera 2007, Mikolajek 2007b, Lingen 2002]
- thiamine diphosphate (dependent on); Pseudomonas putida, Acinetobacter calcoaceticus [Weiss 1988, Jamaluddin 1973, Hegeman 1970, Wilcocks 1992, Siegert 2005, Chakraborty 2009, Berheide 2010, Kara 2011]
- thiamine diphosphate (dependent on, structural binding environment, overview. The V-conformation is assisted by the presence of a fulcrum residue, Leu403, located directly below the cofactor, the V-conformation results in a N4'-C2 distance of 3.1 A); Pseudomonas putida [Andrews 2013]
- thiamine diphosphate (required, Km: 0.001 mM); Pseudomonas putida [Kluger 2006a]
- thiamine diphosphate (the 4'-aminopyrimidine ring of the thiamine diphosphate coenzyme participates in catalysis, likely as an intramolecular general acid-base catalyst via the unusual 1',4'-iminopyrimidine tautomer); Pseudomonas putida [Nemeria 2007]
- thiamine diphosphate (the enzyme avoids formation of a benzoyl anion by addition of enzyme-bound thiamine diphosphate to the carbonyl group of benzoylformate, producing enzyme-bound 2-(2-mandelyl)thiamine diphosphate); Pseudomonas putida [Kluger 2006b]

Metals and ions:
- Ca2+ (bound to the cofactor in each subunit); Pseudomonas putida [Hasson 1998]
- Mg2+ (bound on a 2fold axis of the tetramer); Pseudomonas putida [Hasson 1998]
- Mg2+ (contains Mg2+); Pseudomonas putida [Topal 2010]
- Mg2+ (dependent); Pseudomonas putida [Dominguez de Maria 2007]
- Mg2+ (essential for the activity); Pseudomonas putida [Hilterhaus 2008]
- Mg2+ (no requirement); Acinetobacter calcoaceticus [Jamaluddin 1973]
- Mg2+ (required); Pseudomonas putida [Lingen 2002, Berheide 2010, Kara 2011, Tural 2014, Berheide 2015]
- Mg2+ (required for activity); Pseudomonas putida [Mikolajek 2007b]
- Mg2+ (required, 1 mM used in assay conditions); Pseudomonas putida [Andrews 2016]
- Mg2+ (tightly bound to the enzyme); Pseudomonas putida [Iding 2000]
- Mn2+ (activates); Neurospora crassa [Ramakrishna Rao 1977]
- Mn2+ (no requirement); Acinetobacter calcoaceticus [Jamaluddin 1973]
- Zn2+ (activates); Neurospora crassa [Ramakrishna Rao 1977]

Activators (+):
- thiamine diphosphate (half-maximal activity below 0.001 mM); Pseudomonas putida [Iding 2000]

Inhibitors (-):
- (R)-mandelate; Pseudomonas putida [Polovnikova 2003, Bruning 2009]
- (R)-mandelate (competitive); Pseudomonas putida [Weiss 1988]
- (R)-mandelate (substrate analogue inhibitor); Pseudomonas putida [Yep 2009]
- (S)-Mandelate (competitive); Pseudomonas putida [Weiss 1988]
- 2-carboxybenzaldehyde (competitive); Pseudomonas putida [Weiss 1988]
- 2-oxo-4-methylhexanoic acid (substrate inhibition); Pseudomonas putida [Siegert 2005]
- 2-oxohexanoic acid (substrate inhibition); Pseudomonas putida [Siegert 2005]
- 2-oxopentanoic acid (substrate inhibition); Pseudomonas putida [Siegert 2005]
- 4-chloromercuribenzoate; Neurospora crassa [Ramakrishna Rao 1977]
- [p-(Bromomethyl)benzoyl]formate (due to covalent modification of the cofactor); Pseudomonas putida [Reynolds 1988]
- [p-(Bromomethyl)benzoyl]formate (modification of thiamine diphosphate by halide elimination and tautomerization); Pseudomonas putida [Dirmaier 1986]
- acetylphosphonate; Pseudomonas putida [Bera 2007]
- ADP; Acinetobacter calcoaceticus [Jamaluddin 1973]
- ATP; Acinetobacter calcoaceticus [Jamaluddin 1973]
- benzoylformate; Pseudomonas putida [Lingen 2002]
- benzoylformate (substrate inhibition); Pseudomonas putida [Lingen 2003]
- benzoylphosphonate (competitive inhibitor); Pseudomonas putida [Bera 2007]
- benzoylphosphonate (the reaction of methyl benzoylphosphonate with BFDC results in the formation of a stable analogue (C2alpha-phosphonomandelyl thiamine diphosphate) of the covalent thiamine diphosphate-substrate adduct C2alpha-mandelyl thiamine diphosphate); Pseudomonas putida [Brandt 2009]
- citrate; Neurospora crassa [Ramakrishna Rao 1977]
- Cu2+; Neurospora crassa [Ramakrishna Rao 1977]
- Fe2+; Neurospora crassa [Ramakrishna Rao 1977]
- Hg2+; Neurospora crassa [Ramakrishna Rao 1977]
- methyl acetylphosphonate; Pseudomonas putida [Bera 2007]
- methyl benzoylphosphonate; Pseudomonas putida [Bruning 2009]
- methyl benzoylphosphonate (competitive inhibitor); Pseudomonas putida [Brandt 2009]
- Phenoxyacetate (competitive); Pseudomonas putida [Weiss 1988]
- phenylacetate (competitive); Pseudomonas putida [Weiss 1988]
- Phthalate (competitive); Pseudomonas putida [Weiss 1988]
- Phthalimide (competitive); Pseudomonas putida [Weiss 1988]
- R-mandelate (a substrate-analogue inhibitor, the carboxylate of the inhibitor is in an apparent hydrogen bond with Ser26, whereas one of the histidine residues, His70, is positioned to act as a proton donor in the formation of the first tetrahedral intermediate, mandelyl-ThDP); Pseudomonas putida [Andrews 2013]
- trans-cinnamate (competitive); Pseudomonas putida [Weiss 1988]

Ki:
- 0.36 mM for benzoylphosphonate (prolonged incubation of BFD with benzoylphosphonate results in permanent inactivation of the enzyme); Pseudomonas putida [Bera 2007]
- 0.38 mM for methyl benzoylphosphonate; Pseudomonas putida [Brandt 2009]
- 1 mM for (R)-mandelate (pH 6.5, wild-type enzyme); Pseudomonas putida [Polovnikova 2003]
- 10 mM for 2-oxohexanoic acid (pH 6.0, 30°C, mutant enzyme A460I); Pseudomonas putida [Siegert 2005]
- 100 mM for (R)-mandelate (pH 6.5, mutant enzyme S26A); Pseudomonas putida [Polovnikova 2003]
- 100 mM for benzoylformate (mutant enzyme L476Q); Pseudomonas putida [Lingen 2003]
- 143 mM for benzoylformate (wild type enzyme); Pseudomonas putida [Lingen 2002]
- 143 mM for benzoylformate (wild-type enzyme); Pseudomonas putida [Lingen 2003]
- 2-5 mM for 2-oxohexanoic acid (pH 6.0, 30°C, wild-type enzyme); Pseudomonas putida [Siegert 2005]
- 20 mM for 2-oxopentanoic acid (pH 6.0, 30°C, wild-type enzyme and mutant enzyme A460I); Pseudomonas putida [Siegert 2005]
- 40 mM for (R)-mandelate (pH 6.5, mutant enzyme H281A); Pseudomonas putida [Polovnikova 2003]
- 40 mM for (R)-mandelate (pH 6.5, mutant enzyme H70A); Pseudomonas putida [Polovnikova 2003]
- 45 mM for benzoylformate (mutant enzyme L476P); Pseudomonas putida [Lingen 2002]
- 48 mM for 2-oxo-4-methylhexanoic acid (pH 6.0, 30°C, mutant enzyme A460I); Pseudomonas putida [Siegert 2005]

KM:
- KM-value of wild-type enzyme for 2-oxo-4-methylhexanoic acid (pH 6.0, 30°C) is above 20 mM; Pseudomonas putida [Siegert 2005]
- 0.021 mM for [p-(Chloromethyl)benzoyl]formate; Pseudomonas putida [Reynolds 1988]
- 0.023 mM for [m-(fluoromethyl)benzoyl]formate; Pseudomonas putida [Reynolds 1988]
- 0.04 mM for benzylformate (mutant enzyme A460Y, in 100 mM potassium phosphate buffer (pH 6.0), at 30°C); Pseudomonas putida [Yep 2009]
- 0.056 mM for (p-methoxybenzoyl)formate; Pseudomonas putida [Weiss 1988]
- 0.059 mM for benzoylformate; Pseudomonas putida [Weiss 1988]
- 0.06 mM for benzoylformate (mutant enzyme L461V, in potassium phosphate buffer (pH 6.5, 50 mM)); Pseudomonas putida [Gocke 2008]
- 0.1 mM for 2-ketopentanoate (mutant enzyme T377L/A460Y, in 100 mM potassium phosphate buffer (pH 6.0), at 30°C); Pseudomonas putida [Yep 2009]
- 0.14 mM for 2-Oxohexanoate (mutant enzyme T377L/A460Y, at pH 6.0 and 30°C); Pseudomonas putida [Andrews 2016]
- 0.14 mM for 4-methyl-2-oxopentanoate (mutant enzyme T377L/A460Y, at pH 6.0 and 30°C); Pseudomonas putida [Andrews 2016]
- 0.14 mM for 4-methylthio-2-oxobutanoate (mutant enzyme T377L/A460Y, at pH 6.0 and 30°C); Pseudomonas putida [Andrews 2016]
- 0.15 mM for 2-ketohexanoate (mutant enzyme T377L/A460Y, in 100 mM potassium phosphate buffer (pH 6.0), at 30°C); Pseudomonas putida [Yep 2009]
- 0.15 mM for 2-oxopentanoate (mutant enzyme T377L/A460Y, at pH 6.0 and 30°C); Pseudomonas putida [Andrews 2016]
- 0.15 mM for p-nitro-benzoylformate (at 25°C); Pseudomonas putida [Bruning 2009]
- 0.18 mM for [p-(Chloromethyl)benzoyl]formate; Pseudomonas putida [Weiss 1988]
- 0.19 mM for (p-methylbenzoyl)formate; Pseudomonas putida [Weiss 1988]
- 0.19 mM for [p-(Fluoromethyl)benzoyl]formate; Pseudomonas putida [Reynolds 1988]
- 0.2 mM for benzoylformate (mutant enzyme A460I); Pseudomonas putida [Knoll 2006]
- 0.2 mM for benzoylformate (pH 6.0, 30°C, mutant enzyme A460I); Pseudomonas putida [Siegert 2005]
- 0.23 mM for benzoylformate (in 50 mM potassium phosphate buffer, pH 6.5, at 30°C); Pseudomonas putida [Bruning 2009]
- 0.25 mM for benzoylformate (mutant enzyme L461A, in potassium phosphate buffer (pH 6.5, 50 mM)); Pseudomonas putida [Gocke 2008]
- 0.27 mM for benzoylformate (wild type enzyme, at pH 6.0 and 30°C); Pseudomonas putida [Andrews 2016]
- 0.27 mM for benzoylformate (wild type enzyme, in 100 mM potassium phosphate buffer (pH 6.0), at 30°C); Pseudomonas putida [Yep 2008]
- 0.27 mM for benzylformate (wild type enzyme, in 100 mM potassium phosphate buffer (pH 6.0), at 30°C); Pseudomonas putida [Yep 2009]
- 0.27 mM for phenylglyoxylate (pH and temperature not specified in the publication, wild-type enzyme); Pseudomonas putida [Andrews 2013]
- 0.28 mM for 2-ketohexanoate (mutant enzyme A460Y, in 100 mM potassium phosphate buffer (pH 6.0), at 30°C); Pseudomonas putida [Yep 2009]
- 0.28 mM for 2-ketopentanoate (mutant enzyme A460Y, in 100 mM potassium phosphate buffer (pH 6.0), at 30°C); Pseudomonas putida [Yep 2009]
- 0.29 mM for benzoylformate (mutant enzyme H281Q, in 100 mM potassium phosphate buffer (pH 6.0), at 30°C); Pseudomonas putida [Yep 2008]
- 0.29 mM for benzoylformate (mutant enzyme H281W, in 100 mM potassium phosphate buffer (pH 6.0), at 30°C); Pseudomonas putida [Yep 2008]
- 0.34 mM for benzoylformate; Pseudomonas putida [Reynolds 1988]
- 0.37 mM for benzoylformate (pH 7.0, wild-type enzyme); Pseudomonas putida [Polovnikova 2003]
- 0.37 mM for benzoylformate (wild type enzyme, in potassium phosphate buffer (pH 6.5, 50 mM)); Pseudomonas putida [Gocke 2008]
- 0.38 mM for benzoylformate (mutant enzyme H70L, in 100 mM potassium phosphate buffer (pH 6.0), at 30°C); Pseudomonas putida [Yep 2008]
- 0.38 mM for phenylglyoxylate (pH and temperature not specified in the publication, mutant H70L); Pseudomonas putida [Andrews 2013]
- 0.39 mM for 2-oxobutanoate (mutant enzyme T377L/A460Y, at pH 6.0 and 30°C); Pseudomonas putida [Andrews 2016]
- 0.4 mM for benzoylformate (mutant enzyme H281A); Pseudomonas putida [Knoll 2006]
- 0.42 mM for 2-ketobutanoate (mutant enzyme T377L/A460Y, in 100 mM potassium phosphate buffer (pH 6.0), at 30°C); Pseudomonas putida [Yep 2009]
- 0.44 mM for benzoylformate (recombinant, his-tagged enzyme at pH 6.0 and 35°C); Pseudomonas stutzeri [Saehuan 2007]
- 0.45 mM for benzoylformate (mutant enzyme T377L/A460Y, at pH 6.0 and 30°C); Pseudomonas putida [Andrews 2016]
- 0.45 mM for benzylformate (mutant enzyme T377L, in 100 mM potassium phosphate buffer (pH 6.0), at 30°C); Pseudomonas putida [Yep 2009]
- 0.49 mM for benzoylformate (mutant enzyme H281Y, in 100 mM potassium phosphate buffer (pH 6.0), at 30°C); Pseudomonas putida [Yep 2008]
- 0.49 mM for phenylglyoxylate (pH and temperature not specified in the publication, mutant H281Y); Pseudomonas putida [Andrews 2013]
- 0.51 mM for benzoylformate (mutant enzyme P24A, in potassium phosphate buffer (pH 6.5, 50 mM)); Pseudomonas putida [Gocke 2008]
- 0.54 mM for benzoylformate (mutant enzyme H281F, in 100 mM potassium phosphate buffer (pH 6.0), at 30°C); Pseudomonas putida [Yep 2008]
- 0.54 mM for benzoylformate (wild type enzyme, in 50 mM potassium phosphate buffer pH 7.0, 0.5 mM thiamine diphosphate, 2.5 mM MgSO4, at 30°C); Pseudomonas putida [Lingen 2002]
- 0.54 mM for benzoylformate (wild-type enzyme); Pseudomonas putida [Lingen 2003]
- 0.54 mM for phenylglyoxylate (pH and temperature not specified in the publication, mutant H281F); Pseudomonas putida [Andrews 2013]
- 0.58 mM for (p-methylbenzoyl)formate; Pseudomonas putida [Reynolds 1988]
- 0.58 mM for benzoylformate (mutant enzyme L476Q); Pseudomonas putida [Lingen 2003]
- 0.58 mM for benzoylformate (mutant enzyme L476Q, in 50 mM potassium phosphate buffer pH 7.0, 0.5 mM thiamine diphosphate, 2.5 mM MgSO4, at 30°C); Pseudomonas putida [Lingen 2002]
- 0.59 mM for benzoylformate (mutant enzyme L476G, in 50 mM potassium phosphate buffer pH 7.0, 0.5 mM thiamine diphosphate, 2.5 mM MgSO4, at 30°C); Pseudomonas putida [Lingen 2002]
- 0.6 mM for benzoylformate (mutant enzyme S181T/L476P, in 50 mM potassium phosphate buffer pH 7.0, 0.5 mM thiamine diphosphate, 2.5 mM MgSO4, at 30°C); Pseudomonas putida [Lingen 2002]
- 0.69 mM for benzoylformate (wild type enzyme at pH 6.0 and 35°C); Pseudomonas stutzeri [Saehuan 2007]
- 0.76 mM for methyl benzoylphosphonate; Pseudomonas putida [Brandt 2009]
- 0.77 mM for 3-methyl-2-oxobutanoate (mutant enzyme T377L/A460Y, at pH 6.0 and 30°C); Pseudomonas putida [Andrews 2016]
- 0.8 mM for benzoylformate (mutant enzyme S26M, in 100 mM potassium phosphate buffer (pH 6.0), at 30°C); Pseudomonas putida [Yep 2008]
- 0.8 mM for benzoylformate (pH 6.0, 30°C, wild-type enzyme); Pseudomonas putida [Siegert 2005]
- 0.8 mM for benzoylformate (wild type enzyme); Pseudomonas putida [Knoll 2006]
- 0.8 mM for phenylglyoxylate (pH and temperature not specified in the publication, mutant S26M); Pseudomonas putida [Andrews 2013]
- 0.82 mM for phenylpyruvate (mutant enzyme T377L/A460Y, at pH 6.0 and 30°C); Pseudomonas putida [Andrews 2016]
- 0.85 mM for benzoylformate (mutant enzyme H70F, in 100 mM potassium phosphate buffer (pH 6.0), at 30°C); Pseudomonas putida [Yep 2008]
- 0.85 mM for benzoylformate (mutant enzyme S26T, in 100 mM potassium phosphate buffer (pH 6.0), at 30°C); Pseudomonas putida [Yep 2008]
- 0.85 mM for phenylglyoxylate (pH and temperature not specified in the publication, mutant H70F); Pseudomonas putida [Andrews 2013]
- 0.89 mM for benzoylformate (mutant enzyme H70T, in 100 mM potassium phosphate buffer (pH 6.0), at 30°C); Pseudomonas putida [Yep 2008]
- 0.9 mM for benzoylformate (mutant enzyme H281T, in 100 mM potassium phosphate buffer (pH 6.0), at 30°C); Pseudomonas putida [Yep 2008]
- 0.94 mM for benzoylformate (mutant enzyme H70S, in 100 mM potassium phosphate buffer (pH 6.0), at 30°C); Pseudomonas putida [Yep 2008]
- 1 mM for 2-oxohexanoic acid (pH 6.0, 30°C, mutant enzyme A460I); Pseudomonas putida [Siegert 2005]
- 1 mM for benzoylformate; Pseudomonas putida [Hegeman 1970]
- 1 mM for benzoylformate (mutant enzyme L476H, in 50 mM potassium phosphate buffer pH 7.0, 0.5 mM thiamine diphosphate, 2.5 mM MgSO4, at 30°C); Pseudomonas putida [Lingen 2002]
- 1.02 mM for benzoylformate (mutant enzyme L476T, in 50 mM potassium phosphate buffer pH 7.0, 0.5 mM thiamine diphosphate, 2.5 mM MgSO4, at 30°C); Pseudomonas putida [Lingen 2002]
- 1.03 mM for benzoylformate (mutant enzyme L476P, in 50 mM potassium phosphate buffer pH 7.0, 0.5 mM thiamine diphosphate, 2.5 mM MgSO4, at 30°C); Pseudomonas putida [Lingen 2002]
- 1.06 mM for benzoylformate (mutant enzyme L476Q/S525G, in 50 mM potassium phosphate buffer pH 7.0, 0.5 mM thiamine diphosphate, 2.5 mM MgSO4, at 30°C); Pseudomonas putida [Lingen 2002]
- 1.08 mM for benzoylformate (mutant enzyme L476M, in 50 mM potassium phosphate buffer pH 7.0, 0.5 mM thiamine diphosphate, 2.5 mM MgSO4, at 30°C); Pseudomonas putida [Lingen 2002]
- 1.1 mM for 2-ketopentanoate (mutant enzyme T377L, in 100 mM potassium phosphate buffer (pH 6.0), at 30°C); Pseudomonas putida [Yep 2009]
- 1.1 mM for 2-oxo-4-methylhexanoic acid (pH 6.0, 30°C, mutant enzyme A460I); Pseudomonas putida [Siegert 2005]
- 1.1 mM for benzoylformate (mutant enzyme A460I/F464I); Pseudomonas putida [Knoll 2006]
- 1.1 mM for benzoylformate (pH 6.0, 30°C, mutant enzyme A460I/F464I); Pseudomonas putida [Siegert 2005]
- 1.14 mM for benzoylformate (mutant enzyme L476S, in 50 mM potassium phosphate buffer pH 7.0, 0.5 mM thiamine diphosphate, 2.5 mM MgSO4, at 30°C); Pseudomonas putida [Lingen 2002]
- 1.17 mM for benzoylformate (mutant enzyme L476A, in 50 mM potassium phosphate buffer pH 7.0, 0.5 mM thiamine diphosphate, 2.5 mM MgSO4, at 30°C); Pseudomonas putida [Lingen 2002]
- 1.2 mM for 2-oxopentanoic acid (pH 6.0, 30°C, mutant enzyme A460I); Pseudomonas putida [Siegert 2005]
- 1.2 mM for 3-methyl-2-oxopentanoate (mutant enzyme T377L/A460Y, at pH 6.0 and 30°C); Pseudomonas putida [Andrews 2016]
- 1.2 mM for benzoylformate (mutant enzyme H281A, in 100 mM potassium phosphate buffer (pH 6.0), at 30°C); Pseudomonas putida [Yep 2008]
- 1.2 mM for benzoylformate (mutant enzyme S26L, in 100 mM potassium phosphate buffer (pH 6.0), at 30°C); Pseudomonas putida [Yep 2008]
- 1.2 mM for phenylglyoxylate (pH and temperature not specified in the publication, mutant H281A); Pseudomonas putida [Andrews 2013]
- 1.2 mM for phenylglyoxylate (pH and temperature not specified in the publication, mutant S26L); Pseudomonas putida [Andrews 2013]
- 1.23 mM for benzoylformate (mutant enzyme S181T, in 50 mM potassium phosphate buffer pH 7.0, 0.5 mM thiamine diphosphate, 2.5 mM MgSO4, at 30°C); Pseudomonas putida [Lingen 2002]
- 1.26 mM for benzoylformate (mutant enzyme L476C, in 50 mM potassium phosphate buffer pH 7.0, 0.5 mM thiamine diphosphate, 2.5 mM MgSO4, at 30°C); Pseudomonas putida [Lingen 2002]
- 1.3 mM for 2-ketobutanoate (mutant enzyme A460Y, in 100 mM potassium phosphate buffer (pH 6.0), at 30°C); Pseudomonas putida [Yep 2009]
- 1.3 mM for 2-ketohexanoate (mutant enzyme T377L, in 100 mM potassium phosphate buffer (pH 6.0), at 30°C); Pseudomonas putida [Yep 2009]
- 1.3 mM for 4-methylthio-2-oxobutanoate (wild type enzyme, at pH 6.0 and 30°C); Pseudomonas putida [Andrews 2016]
- 1.4 mM for benzoylformate (mutant enzyme L461G, in potassium phosphate buffer (pH 6.5, 50 mM)); Pseudomonas putida [Gocke 2008]
- 1.46 mM for benzoylformate (mutant enzyme L476K, in 50 mM potassium phosphate buffer pH 7.0, 0.5 mM thiamine diphosphate, 2.5 mM MgSO4, at 30°C); Pseudomonas putida [Lingen 2002]
- 1.5 mM for benzoylformate (mutant enzyme H70A, in 100 mM potassium phosphate buffer (pH 6.0), at 30°C); Pseudomonas putida [Yep 2008]

References:
[Reynolds 1988] Reynolds, L.J.; Garcia, G.A.; Kozarich, J.W.; Kenyon, G.L. Differential reactivity in the processing of [p-(halomethyl)benzoyl]formates by benzoylformate decarboxylase, a thiamin pyrophosphate dependent enzyme (1988), Biochemistry, 27, 5530-5538.
[Weiss 1988] Weiss, P.M.; Garcia, G.A.; Kenyon, G.L.; Cleland, W.W.; Cook, P.F. Kinetics and mechanism of benzoylformate decarboxylase using 13C and solvent deuterium isotope effects on benzoylformate and benzoylformate analogues (1988), Biochemistry, 27, 2197-2205.
[Dirmaier 1986] Dirmaier, L.J.; Garcia, G.A.; Kozarich, J.W.; Kenyon, G.L. Inhibition of benzoylformate decarboxylase by [p-(bromomethyl)benzoyl]formate. Enzyme-catalyzed modification of thiamine pyrophosphate by halide elimination and tautomerization (1986), J. Am. Chem. Soc., 108, 3149-3150.
[Ramakrishna Rao 1977] Ramakrishna Rao, D.N.; Vaidyanathan, C.S. Metabolism of mandelic acid by Neurospora crassa (1977), Can. J. Microbiol., 23, 1496-1499.
[Jamaluddin 1973] Jamaluddin, M.; Fewson, C.A. Negative Co-operativity in the benzoylformate decarboxylase of Acinetobacter calcoaceticus N.C.I.B. 8250 (1973), Biochem. Soc. Trans., 1, 1258-1260.
[Hegeman 1970] Hegeman, G.D. Benzoylformate decarboxylase (Pseudomonas putida) (1970), Methods Enzymol., 17A, 674-678.
[Hasson 1998] Hasson, M.S.; Muscate, A.; McLeish, M.J.; Polovnikova, L.S.; Gerlt, J.A.; Kenyon, G.L.; Petsko, G.A.; Ringe, D. The crystal structure of benzoylformate decarboxylase at 1.6 A resolution: diversity of catalytic residues in thiamin diphosphate-dependent enzymes (1998), Biochemistry, 37, 9918-9930.
[Wilcocks 1992] Wilcocks, R.; Ward, O.P.; Collins, S.; Dewdney, N.J.; Hong, Y.; Prosen, E. Acyloin formation by benzoylformate decarboxylase from Pseudomonas putida (1992), Appl. Environ. Microbiol., 58, 1699-1704.
[Polovnikova 2003] Polovnikova, E.S.; McLeish, M.J.; Sergienko, E.A.; Burgner, J.T.; Anderson, N.L.; Bera, A.K.; Jordan, F.; Kenyon, G.L.; Hasson, M.S. Structural and kinetic analysis of catalysis by a thiamin diphosphate-dependent enzyme, benzoylformate decarboxylase (2003), Biochemistry, 42, 1820-1830.
[Iding 2000] Iding, H.; Dünnwald, T.; Greiner, L.; Liese, A.; Müller, M.; et al. Benzoylformate decarboxylase from Pseudomonas putida as stable catalyst for the synthesis of chiral 2-hydroxy ketones (2000), Chem. Eur. J., 6, 1483-1495.
[Lingen 2003] Lingen, B.; Kolter-Jung, D.; Dunkelmann, P.; Feldmann, R.; Grotzinger, J.; Pohl, M.; Muller, M. Alteration of the substrate specificity of benzoylformate decarboxylase from Pseudomonas putida by directed evolution (2003), ChemBioChem, 4, 721-726.
[Dünnwald 2000] Dünnwald, T.; Demir, A.S.; Siegert, P.; Pohl, M.; Muller, M. Enantioselective synthesis of (S)-2-hydroxypropanone derivatives by benzoylformate decarboxylase catalyzed C-C bond formation (2000), Eur. J. Org. Chem., 2000, 2161-2170.
[Demir 1999] Demir, A.S.; Dünnwald, T.; Iding, H.; Pohl, M.; Müller, M. Asymmetric benzoin reaction catalyzed by benzoylformate decarboxylase (1999), Tetrahedron, 10, 4769-4774.
[Siegert 2005] Siegert, P.; McLeish, M.J.; Baumann, M.; Iding, H.; Kneen, M.M.; Kenyon, G.L.; Pohl, M. Exchanging the substrate specificities of pyruvate decarboxylase from Zymomonas mobilis and benzoylformate decarboxylase from Pseudomonas putida (2005), Protein Eng. Des. Sel., 18, 345-357.
[Henning 2006] Henning, H.; Leggewie, C.; Pohl, M.; Mueller, M.; Eggert, T.; Jaeger, K.E. Identification of novel benzoylformate decarboxylases by growth selection (2006), Appl. Environ. Microbiol., 72, 7510-7517.
[Nemeria 2007] Nemeria, N.; Korotchkina, L.; McLeish, M.J.; Kenyon, G.L.; Patel, M.S.; Jordan, F. Elucidation of the chemistry of enzyme-bound thiamin diphosphate prior to substrate binding: defining internal equilibria among tautomeric and ionization states (2007), Biochemistry, 46, 10739-10744.
[Saehuan 2007] Saehuan, C.; Rojanarata, T.; Wiyakrutta, S.; McLeish, M.J.; Meevootisom, V. Isolation and characterization of a benzoylformate decarboxylase and a NAD+/NADP+-dependent benzaldehyde dehydrogenase involved in D-phenylglycine metabolism in Pseudomonas stutzeri ST-201 (2007), Biochim. Biophys. Acta, 1770, 1585-1592.
[Kluger 2006a] Kluger, R.; Yu, D. Protein-enhanced decarboxylation of the covalent intermediate in benzoylformate decarboxylase--Desolvation or acid catalysis? (2006), Bioorg. Chem., 34, 337-344.
[Knoll 2006] Knoll, M.; Mueller, M.; Pleiss, J.; Pohl, M. Factors mediating activity, selectivity, and substrate specificity for the thiamin diphosphate-dependent enzymes benzaldehyde lyase and benzoylformate decarboxylase (2006), Chembiochem, 7, 1928-1934.
[Mikolajek 2007a] Mikolajek, R.; Spiess, A.C.; Pohl, M.; Lamare, S.; Buechs, J. An activity, stability and selectivity comparison of propioin synthesis by thiamine diphosphate-dependent enzymes in a solid/gas bioreactor (2007), Chembiochem, 8, 1063-1070.
[Dominguez de Maria 2007] Dominguez de Maria, P.; Pohl, M.; Gocke, D.; Groeger, H.; Trauthwein, H.; Stillger, T.; Walter, L.; Mueller, M. Asymmetric synthesis of aliphatic 2-hydroxy ketones by enzymatic carboligation of aldehydes (2007), Eur. J. Org. Chem., 2007, 2940-2944.
[Kluger 2006b] Kluger, R.; Ikeda, G.; Hu, Q.; Cao, P.; Drewry, J. Accelerating unimolecular decarboxylation by preassociated acid catalysis in thiamin-derived intermediates: implicating Bronsted acids as carbanion traps in enzymes (2006), J. Am. Chem. Soc., 128, 15856-15864.
[Bera 2007] Bera, A.K.; Polovnikova, L.S.; Roestamadji, J.; Widlanski, T.S.; Kenyon, G.L.; McLeish, M.J.; Hasson, M.S. Mechanism-based inactivation of benzoylformate decarboxylase, a thiamin diphosphate-dependent enzyme (2007), J. Am. Chem. Soc., 129, 4120-4121.
[Mikolajek 2007b] Mikolajek, R.; Spiess, A.C.; Buechs, J. Feasibility of gas/solid carboligation: conversion of benzaldehyde to benzoin using thiamine diphosphate-dependent enzymes (2007), J. Biotechnol., 129, 723-725.
[Lingen 2002] Lingen, B.; Grotzinger, J.; Kolter, D.; Kula, M.R.; Pohl, M. Improving the carboligase activity of benzoylformate decarboxylase from Pseudomonas putida by a combination of directed evolution and site-directed mutagenesis (2002), Protein Eng., 15, 585-593.
[Chakraborty 2009] Chakraborty, S.; Nemeria, N.S.; Balakrishnan, A.; Brandt, G.S.; Kneen, M.M.; Yep, A.; McLeish, M.J.; Kenyon, G.L.; Petsko, G.A.; Ringe, D.; Jordan, F. Detection and time course of formation of major thiamin diphosphate-bound covalent intermediates derived from a chromophoric substrate analogue on benzoylformate decarboxylase (2009), Biochemistry, 48, 981-994.
[Hilterhaus 2008] Hilterhaus, L.; Minow, B.; Mueller, J.; Berheide, M.; Quitmann, H.; Katzer, M.; Thum, O.; Antranikian, G.; Zeng, A.P.; Liese, A. Practical application of different enzymes immobilized on sepabeads (2008), Bioprocess Biosyst. Eng., 31, 163-171.
[Gocke 2008] Gocke, D.; Walter, L.; Gauchenova, E.; Kolter, G.; Knoll, M.; Berthold, C.L.; Schneider, G.; Pleiss, J.; Mueller, M.; Pohl, M. Rational protein design of ThDP-dependent enzymes-engineering stereoselectivity (2008), ChemBioChem, 9, 406-412.
[Yep 2008] Yep, A.; Kenyon, G.L.; McLeish, M.J. Saturation mutagenesis of putative catalytic residues of benzoylformate decarboxylase provides a challenge to the accepted mechanism (2008), Proc. Natl. Acad. Sci. USA, 105, 5733-5738.
[Brandt 2009] Brandt, G.S.; Kneen, M.M.; Chakraborty, S.; Baykal, A.T.; Nemeria, N.; Yep, A.; Ruby, D.I.; Petsko, G.A.; Kenyon, G.L.; McLeish, M.J.; Jordan, F.; Ringe, D. Snapshot of a reaction intermediate: analysis of benzoylformate decarboxylase in complex with a benzoylphosphonate inhibitor (2009), Biochemistry, 48, 3247-3257.
[Bruning 2009] Bruning, M.; Berheide, M.; Meyer, D.; Golbik, R.; Bartunik, H.; Liese, A.; Tittmann, K. Structural and kinetic studies on native intermediates and an intermediate analogue in benzoylformate decarboxylase reveal a least motion mechanism with an unprecedented short-lived predecarboxylation intermediate (2009), Biochemistry, 48, 3258-3268.
[Yep 2009] Yep, A.; McLeish, M.J. Engineering the substrate binding site of benzoylformate decarboxylase (2009), Biochemistry, 48, 8387-8395.
[Berheide 2010] Berheide, M.; Peper, S.; Kara, S.; Long, W.S.; Schenkel, S.; Pohl, M.; Niemeyer, B.; Liese, A. Influence of the hydrostatic pressure and pH on the asymmetric 2-hydroxyketone formation catalyzed by Pseudomonas putida benzoylformate decarboxylase and variants thereof (2010), Biotechnol. Bioeng., 106, 18-26.
[Topal 2010] Topal, K.; Atilgan, C.; Demir, A.; Aviyente, V. Understanding the mode of action of ThDP in benzoylformate decarboxylase (2010), Biopolymers, 93, 32-46.
[Peper 2011] Peper, S.; Kara, S.; Long, W.S.; Liese, A.; Niemeyer, B. Immobilization and characterization of benzoylformate decarboxylase from Pseudomonas putida on spherical silica carrier (2011), Bioprocess Biosyst. Eng., 34, 671-680.
[Kara 2011] Kara, S.; Long, W.S.; Berheide, M.; Peper, S.; Niemeyer, B.; Liese, A. Influence of reaction conditions on the enantioselectivity of biocatalyzed C-C bond formations under high pressure conditions (2011), J. Biotechnol., 152, 87-92.
[Palmen 2010] Palmen, T.G.; Nieveler, J.; Froelich, B.; Treffenfeldt, W.; Pohl, M.; Buechs, J. Physiological relation between respiration activity and heterologous expression of selected benzoylformate decarboxylase variants in Escherichia coli (2010), Microb. Cell Fact., 9, 76.
[Andrews 2013] Andrews, F.H.; McLeish, M.J. Using site-saturation mutagenesis to explore mechanism and substrate specificity in thiamin diphosphate-dependent enzymes (2013), FEBS J., 280, 6395-6411.
[Tural 2014] Tural, B.; Tarhan, T.; Tural, S. Covalent immobilization of benzoylformate decarboxylase from Pseudomonas putida on magnetic epoxy support and its carboligation reactivity (2014), J. Mol. Catal. B, 102, 188-194.
[Andrews 2014] Andrews, F.H.; Rogers, M.P.; Paul, L.N.; McLeish, M.J. Perturbation of the monomer-monomer interfaces of the benzoylformate decarboxylase tetramer (2014), Biochemistry, 53, 4358-4367 .
[Andrews 2015] Andrews, F.H.; Horton, J.D.; Shin, D.; Yoon, H.J.; Logsdon, M.G.; Malik, A.M.; Rogers, M.P.; Kneen, M.M.; Suh, S.W.; McLeish, M.J. The kinetic characterization and X-ray structure of a putative benzoylformate decarboxylase from M. smegmatis highlights the difficulties in the functional annotation of ThDP-dependent enzymes (2015), Biochim. Biophys. Acta, 1854, 1001-1009 .
[Berheide 2015] Berheide, M.; Kara, S.; Liese, A. Reversibility of asymmetric catalyzed C-C bond formation by benzoylformate decarboxylase (2015), Catal. Sci. Technol., 5, 2418-2426 .
[Andrews 2016] Andrews, F.; Wechsler, C.; Rogers, M.; Meyer, D.; Tittmann, K.; McLeish, M. Mechanistic and structural insight to an evolved benzoylformate decarboxylase with enhanced pyruvate decarboxylase activity (2016), Catalysts, 6, 190 .
[Tural 2015] Tural, S.; Tural, B.; Demir, A.S. Heterofunctional magnetic metal-chelate-epoxy supports for the purification and covalent immobilization of benzoylformate decarboxylase from Pseudomonas putida and its carboligation reactivity (2015), Chirality, 27, 635-642 .